Reaction: reduced [NADPH--hemoprotein reductase] (MNXM1090405) + a C29-steroid (MNXM1376290) + O2 (MNXM735438) = oxidized [NADPH--hemoprotein reductase] (MNXM1090406) + a (22S)-22-hydroxy C29-steroid (MNXM1376291) + H2O (WATER)
Not balanced or not checked.
Compounds:
- reduced [NADPH--hemoprotein reductase] (MNXM1090405; rheaG:11964)
- a C29-steroid (MNXM1376290; chebi:188923), C29H52, charge 0, SMILES CCC(CCC(C)C1CCC2C3CCC4CCCCC4(C)C3CCC12C)C(C)C
- O2 (MNXM735438; chebi:15379), O2, charge 0, SMILES O=O
- oxidized [NADPH--hemoprotein reductase] (MNXM1090406; rheaG:11965)
- a (22S)-22-hydroxy C29-steroid (MNXM1376291; chebi:188924), C29H52O, charge 0, SMILES CCC(C[C@H](O)C(C)C1CCC2C3CCC4CCCCC4(C)C3CCC21C)C(C)C
- H2O (WATER; mnx:WATER), H2O, charge 0, SMILES [H]O[H]

The same reaction in each source database:
- Rhea: a C29-steroid + reduced [NADPH--hemoprotein reductase] + O2 = a (22S)-22-hydroxy C29-steroid + oxidized [NADPH--hemoprotein reductase] + H2O + H(+)

Names: steroid 22S-hydroxylase
EC numbers: 1.14.14.178 (steroid 22S-hydroxylase)
Source identifiers: Rhea 70067
MetaNetX MNXR201378
